iECH74115_1262: Glycerophospholipid Metabolism (part 1 of 2)
Organism: Escherichia coli O157:H7 str. EC4115
246 reactions and 24 genes.

reaction | equation | compartment | EC | gene rule | PMID
Acyl-(acyl carrier protein):phosphate acyltransferase (C12:0) | Dodecanoyl-ACP (n-C12:0ACP) + H+ + Phosphate => Acyl carrier protein + Dodecanoly-phosphate (n-C12:0) | cytosol | - | acpP and plsX | -
Acylphosphatase (C12:0) | Dodecanoly-phosphate (n-C12:0) + H2O => Dodecanoate (n-C12:0) + 2 H+ + Phosphate | cytosol | - | ECH74115_1134 | -
2-acyl-glycerophospho-ethanolamine acyltransferase (n-C12:0) | 2-Acyl-sn-glycero-3-phosphoethanolamine (n-C12:0) + ATP + Dodecanoate (n-C12:0) => AMP + Phosphatidylethanolamine (didodecanoyl, n-C12:0) + Diphosphate | cytosol | - | aas | -
2-acyl-glycerophospho-glycerol acyltransferase (n-C12:0) | 2-Acyl-sn-glycero-3-phosphoglycerol (n-C12:0) + ATP + Dodecanoate (n-C12:0) => AMP + Phosphatidylglycerol (didodecanoyl, n-C12:0) + Diphosphate | cytosol | - | aas | -
Lysophospholipase L2 (acyltransferase, 2-acyl-glycerophosphoethanolamine, n-C12:0) | 2-Acyl-sn-glycero-3-phosphoethanolamine (n-C12:0) + Phosphatidylglycerol (didodecanoyl, n-C12:0) => Acyl phosphatidylglycerol (n-C12:0) + Sn-Glycero-3-phosphoethanolamine | cytosol | - | pldB | -
Glycerophosphodiester phosphodiesterase (Glycerophosphoethanolamine) | Sn-Glycero-3-phosphoethanolamine + H2O => Ethanolamine + Glycerol 3-phosphate + H+ | cytosol | 3.1.4.46, 3.1.4.2 | ECH74115_4762 | -
Acyl-phosphate:glycerol-3-phosphate acyltransferase (C16:1) | Glycerol 3-phosphate + Hexadecanoyl-phosphate (n-C16:1) => 1-hexadec-9-enoyl-sn-glycerol 3-phosphate + H+ + Phosphate | cytosol | - | ECH74115_4371 | -
1-hexadec-7-enoyl-sn-glycerol 3-phosphate O-acyltransferase (n-C16:1) | 1-hexadec-9-enoyl-sn-glycerol 3-phosphate + Cis-hexadec-9-enoyl-[acyl-carrier protein] (n-C16:1) => Acyl carrier protein + 1,2-dihexadec-9-enoyl-sn-glycerol 3-phosphate | cytosol | 2.3.1.51 | plsC | -
CDP-diacylglycerol synthetase (n-C16:1) | CTP + H+ + 1,2-dihexadec-9-enoyl-sn-glycerol 3-phosphate => CDP-1,2-dihexadec-9-enoylglycerol + Diphosphate | cytosol | 2.7.7.41 | cdsA1 | -
CDP-Diacylglycerol pyrophostatase (n-C16:1) | CDP-1,2-dihexadec-9-enoylglycerol + H2O => CMP + 2 H+ + 1,2-dihexadec-9-enoyl-sn-glycerol 3-phosphate | cytosol | 3.6.1.26 | cdh | -
Phosphatidate phosphatase (n-C16:1) | H2O + 1,2-dihexadec-9-enoyl-sn-glycerol 3-phosphate => 1,2-Diacyl-sn-glycerol (dihexadec-9-enoyl, n-C16:1) + Phosphate | cytosol | - | pgpB | -
Diacylglycerol kinase (n-C16:1) | 1,2-Diacyl-sn-glycerol (dihexadec-9-enoyl, n-C16:1) + ATP => ADP + H+ + 1,2-dihexadec-9-enoyl-sn-glycerol 3-phosphate | cytosol | - | dgkA | -
Phosphatidylglycerol synthase (n-C16:1) | CDP-1,2-dihexadec-9-enoylglycerol + Glycerol 3-phosphate => CMP + H+ + Phosphatidylglycerophosphate (dihexadec-9-enoyl, n-C16:1) | cytosol | 2.7.8.5 | pgsA | -
Phosphatidylglycerol phosphate phosphatase (n-C16:1) | H2O + Phosphatidylglycerophosphate (dihexadec-9-enoyl, n-C16:1) => Phosphatidylglycerol (dihexadec-9-enoyl, n-C16:1) + Phosphate | cytosol | 3.1.3.27 | pgpB or pgpA | -
Cyclopropane fatty acid synthase (Phosphatidylglycerol, n-C16:0) | 2 S-Adenosyl-L-methionine + Phosphatidylglycerol (dihexadec-9-enoyl, n-C16:1) => 2 S-Adenosyl-L-homocysteine + Cyclopropane phosphatidylglycerol (dihexadec-9,10-cyclo-anoyl, n-C16:0 cyclo) + 2 H+ | cytosol | 2.1.1.79 | cfa | -
Lysophospholipase L2 (acyltransferase, 2-acyl-glycerophosphoethanolamine, n-C16:1) | 2-Acyl-sn-glycero-3-phosphoethanolamine (n-C16:1) + Phosphatidylglycerol (dihexadec-9-enoyl, n-C16:1) => Acyl phosphatidylglycerol (n-C16:1) + Sn-Glycero-3-phosphoethanolamine | cytosol | - | pldB | -
Lysophospholipase L2 (acyltransferase, 2-acyl-glycerophosphoglycerol, n-C16:1) | 2-Acyl-sn-glycero-3-phosphoglycerol (n-C16:1) + Phosphatidylglycerol (dihexadec-9-enoyl, n-C16:1) => Acyl phosphatidylglycerol (n-C16:1) + Glycerophosphoglycerol | cytosol | - | pldB | -
Glycerophosphodiester phosphodiesterase (Glycerophosphoglycerol) | Glycerophosphoglycerol + H2O => Glycerol 3-phosphate + Glycerol + H+ | cytosol | 3.1.4.46 | ECH74115_4762 | -
Acyl-phosphate:glycerol-3-phosphate acyltransferase (C18:0) | Glycerol 3-phosphate + Octadecanoyl-phosphate (n-C18:0) => 1-octadecanoyl-sn-glycerol 3-phosphate + H+ + Phosphate | cytosol | - | ECH74115_4371 | -
1-octadecanoyl-sn-glycerol 3-phosphate O-acyltransferase (n-C18:0) | 1-octadecanoyl-sn-glycerol 3-phosphate + Octadecanoyl-ACP (n-C18:0ACP) => Acyl carrier protein + 1,2-dioctadecanoyl-sn-glycerol 3-phosphate | cytosol | 2.3.1.51 | plsC | -
CDP-diacylglycerol synthetase (n-C18:0) | CTP + H+ + 1,2-dioctadecanoyl-sn-glycerol 3-phosphate => CDP-1,2-dioctadecanoylglycerol + Diphosphate | cytosol | 2.7.7.41 | cdsA1 | -
CDP-Diacylglycerol pyrophostatase (n-C18:0) | CDP-1,2-dioctadecanoylglycerol + H2O => CMP + 2 H+ + 1,2-dioctadecanoyl-sn-glycerol 3-phosphate | cytosol | 3.6.1.26 | cdh | -
Phosphatidate phosphatase (n-C18:0) | H2O + 1,2-dioctadecanoyl-sn-glycerol 3-phosphate => 1,2-Diacyl-sn-glycerol (dioctadecanoyl, n-C18:0) + Phosphate | cytosol | - | pgpB | -
Diacylglycerol kinase (n-C18:0) | 1,2-Diacyl-sn-glycerol (dioctadecanoyl, n-C18:0) + ATP => ADP + H+ + 1,2-dioctadecanoyl-sn-glycerol 3-phosphate | cytosol | - | dgkA | -
Phosphatidylglycerol synthase (n-C18:0) | CDP-1,2-dioctadecanoylglycerol + Glycerol 3-phosphate => CMP + H+ + Phosphatidylglycerophosphate (dioctadecanoyl, n-C18:0) | cytosol | 2.7.8.5 | pgsA | -
Phosphatidylglycerol phosphate phosphatase (n-C18:0) | H2O + Phosphatidylglycerophosphate (dioctadecanoyl, n-C18:0) => Phosphatidylglycerol (dioctadecanoyl, n-C18:0) + Phosphate | cytosol | 3.1.3.27 | pgpA or pgpB | -
Lysophospholipase L2 (acyltransferase, 2-acyl-glycerophosphoethanolamine, n-C18:0) | 2-Acyl-sn-glycero-3-phosphoethanolamine (n-C18:0) + Phosphatidylglycerol (dioctadecanoyl, n-C18:0) => Acyl phosphatidylglycerol (n-C18:0) + Sn-Glycero-3-phosphoethanolamine | cytosol | - | pldB | -
Lysophospholipase L2 (acyltransferase, 2-acyl-glycerophosphoglycerol, n-C18:0) | 2-Acyl-sn-glycero-3-phosphoglycerol (n-C18:0) + Phosphatidylglycerol (dioctadecanoyl, n-C18:0) => Acyl phosphatidylglycerol (n-C18:0) + Glycerophosphoglycerol | cytosol | - | pldB | -
Phosphatidylserine syntase (n-C18:0) | CDP-1,2-dioctadecanoylglycerol + L-Serine => CMP + H+ + Phosphatidylserine (dioctadecanoyl, n-C18:0) | cytosol | 2.7.8.8 | pssA | -
Phosphatidylserine decarboxylase (n-C18:0) | H+ + Phosphatidylserine (dioctadecanoyl, n-C18:0) => CO2 + Phosphatidylethanolamine (dioctadecanoyl, n-C18:0) | cytosol | 4.1.1.65 | psd | -
Acyl-phosphate:glycerol-3-phosphate acyltransferase (C18:1) | Glycerol 3-phosphate + Octadecanoyl-phosphate (n-C18:1) => 1-octadec-11-enoyl-sn-glycerol 3-phosphate + H+ + Phosphate | cytosol | - | ECH74115_4371 | -
1-octadec-7-enoyl-sn-glycerol 3-phosphate O-acyltransferase (n-C18:1) | 1-octadec-11-enoyl-sn-glycerol 3-phosphate + Cis-octadec-11-enoyl-[acyl-carrier protein] (n-C18:1) => Acyl carrier protein + 1,2-dioctadec-11-enoyl-sn-glycerol 3-phosphate | cytosol | 2.3.1.51 | plsC | -
CDP-diacylglycerol synthetase (n-C18:1) | CTP + H+ + 1,2-dioctadec-11-enoyl-sn-glycerol 3-phosphate => CDP-1,2-dioctadec-11-enoylglycerol + Diphosphate | cytosol | 2.7.7.41 | cdsA1 | -
CDP-Diacylglycerol pyrophostatase (n-C18:1) | CDP-1,2-dioctadec-11-enoylglycerol + H2O => CMP + 2 H+ + 1,2-dioctadec-11-enoyl-sn-glycerol 3-phosphate | cytosol | 3.6.1.26 | cdh | -
Phosphatidate phosphatase (n-C18:1) | H2O + 1,2-dioctadec-11-enoyl-sn-glycerol 3-phosphate => 1,2-Diacyl-sn-glycerol (dioctadec-11-enoyl, n-C18:1) + Phosphate | cytosol | - | pgpB | -
Diacylglycerol kinase (n-C18:1) | 1,2-Diacyl-sn-glycerol (dioctadec-11-enoyl, n-C18:1) + ATP => ADP + H+ + 1,2-dioctadec-11-enoyl-sn-glycerol 3-phosphate | cytosol | - | dgkA | -
Phosphatidylglycerol synthase (n-C18:1) | CDP-1,2-dioctadec-11-enoylglycerol + Glycerol 3-phosphate => CMP + H+ + Phosphatidylglycerophosphate (dioctadec-11-enoyl, n-C18:1) | cytosol | 2.7.8.5 | pgsA | -
Phosphatidylglycerol phosphate phosphatase (n-C18:1) | H2O + Phosphatidylglycerophosphate (dioctadec-11-enoyl, n-C18:1) => Phosphatidylglycerol (dioctadec-11-enoyl, n-C18:1) + Phosphate | cytosol | 3.1.3.27 | pgpB or pgpA | -
Cyclopropane fatty acid synthase (Phosphatidylglycerol, n-C18:0) | 2 S-Adenosyl-L-methionine + Phosphatidylglycerol (dioctadec-11-enoyl, n-C18:1) => 2 S-Adenosyl-L-homocysteine + Cyclopropane phosphatidylglycerol (dioctadec-11,12-cyclo-anoyl, n-C18:0 cyclo) + 2 H+ | cytosol | 2.1.1.79 | cfa | -
Lysophospholipase L2 (acyltransferase, 2-acyl-glycerophosphoethanolamine, n-C18:1) | 2-Acyl-sn-glycero-3-phosphoethanolamine (n-C18:1) + Phosphatidylglycerol (dioctadec-11-enoyl, n-C18:1) => Acyl phosphatidylglycerol (n-C18:1) + Sn-Glycero-3-phosphoethanolamine | cytosol | - | pldB | -
Lysophospholipase L2 (acyltransferase, 2-acyl-glycerophosphoglycerol, n-C18:1) | 2-Acyl-sn-glycero-3-phosphoglycerol (n-C18:1) + Phosphatidylglycerol (dioctadec-11-enoyl, n-C18:1) => Acyl phosphatidylglycerol (n-C18:1) + Glycerophosphoglycerol | cytosol | - | pldB | -
Phosphatidylserine syntase (n-C18:1) | CDP-1,2-dioctadec-11-enoylglycerol + L-Serine => CMP + H+ + Phosphatidylserine (dioctadec-11-enoyl, n-C18:1) | cytosol | 2.7.8.8 | pssA | -
Phosphatidylserine decarboxylase (n-C18:1) | H+ + Phosphatidylserine (dioctadec-11-enoyl, n-C18:1) => CO2 + Phosphatidylethanolamine (dioctadec-11-enoyl, n-C18:1) | cytosol | 4.1.1.65 | psd | -
Cyclopropane fatty acid synthase (Phosphatidylethanolamine, n-C18:0) | 2 S-Adenosyl-L-methionine + Phosphatidylethanolamine (dioctadec-11-enoyl, n-C18:1) => 2 S-Adenosyl-L-homocysteine + Cyclopropane phosphatidylethanolamine (dioctadec-11,12-cyclo-anoyl, n-C18:0 cyclo) + 2 H+ | cytosol | 2.1.1.79 | cfa | -
Acyl-phosphate:glycerol-3-phosphate acyltransferase (C12:0) | Dodecanoly-phosphate (n-C12:0) + Glycerol 3-phosphate => 1-dodecanoyl-sn-glycerol 3-phosphate + H+ + Phosphate | cytosol | - | ECH74115_4371 | -
1-tetradecanoyl-sn-glycerol 3-phosphate O-acyltransferase (n-C12:0) | 1-dodecanoyl-sn-glycerol 3-phosphate + Dodecanoyl-ACP (n-C12:0ACP) => Acyl carrier protein + 1,2-didodecanoyl-sn-glycerol 3-phosphate | cytosol | 2.3.1.51 | plsC | -
CDP-diacylglycerol synthetase (n-C12:0) | CTP + H+ + 1,2-didodecanoyl-sn-glycerol 3-phosphate => CDP-1,2-didodecanoylglycerol + Diphosphate | cytosol | 2.7.7.41 | cdsA1 | -
CDP-Diacylglycerol pyrophostatase (n-C12:0) | CDP-1,2-didodecanoylglycerol + H2O => CMP + 2 H+ + 1,2-didodecanoyl-sn-glycerol 3-phosphate | cytosol | 3.6.1.26 | cdh | -
Phosphatidate phosphatase (n-C12:0) | H2O + 1,2-didodecanoyl-sn-glycerol 3-phosphate => 1,2-Diacyl-sn-glycerol (didodecanoyl, n-C12:0) + Phosphate | cytosol | - | pgpB | -
Diacylglycerol kinase (n-C12:0) | 1,2-Diacyl-sn-glycerol (didodecanoyl, n-C12:0) + ATP => ADP + H+ + 1,2-didodecanoyl-sn-glycerol 3-phosphate | cytosol | - | dgkA | -
Phosphatidylglycerol synthase (n-C12:0) | CDP-1,2-didodecanoylglycerol + Glycerol 3-phosphate => CMP + H+ + Phosphatidylglycerophosphate (didodecanoyl, n-C12:0) | cytosol | 2.7.8.5 | pgsA | -
Phosphatidylglycerol phosphate phosphatase (n-C14:0) | H2O + Phosphatidylglycerophosphate (didodecanoyl, n-C12:0) => Phosphatidylglycerol (didodecanoyl, n-C12:0) + Phosphate | cytosol | 3.1.3.27 | pgpB or pgpA | -
Lysophospholipase L2 (acyltransferase, 2-acyl-glycerophosphoglycerol, n-C12:0) | 2-Acyl-sn-glycero-3-phosphoglycerol (n-C12:0) + Phosphatidylglycerol (didodecanoyl, n-C12:0) => Acyl phosphatidylglycerol (n-C12:0) + Glycerophosphoglycerol | cytosol | - | pldB | -
Phosphatidylserine syntase (n-C12:0) | CDP-1,2-didodecanoylglycerol + L-Serine => CMP + H+ + Phosphatidylserine (didodecanoyl, n-C12:0) | cytosol | 2.7.8.8 | pssA | -
Phosphatidylserine decarboxylase (n-C12:0) | H+ + Phosphatidylserine (didodecanoyl, n-C12:0) => CO2 + Phosphatidylethanolamine (didodecanoyl, n-C12:0) | cytosol | 4.1.1.65 | psd | -
Acyl-phosphate:glycerol-3-phosphate acyltransferase (C14:0) | Glycerol 3-phosphate + Tetradecanoyl-phosphate (n-C14:0) => 1-tetradecanoyl-sn-glycerol 3-phosphate + H+ + Phosphate | cytosol | - | ECH74115_4371 | -
1-tetradecanoyl-sn-glycerol 3-phosphate O-acyltransferase (n-C14:0) | 1-tetradecanoyl-sn-glycerol 3-phosphate + Myristoyl-ACP (n-C14:0ACP) => Acyl carrier protein + 1,2-ditetradecanoyl-sn-glycerol 3-phosphate | cytosol | 2.3.1.51 | plsC | -
CDP-diacylglycerol synthetase (n-C14:0) | CTP + H+ + 1,2-ditetradecanoyl-sn-glycerol 3-phosphate => CDP-1,2-ditetradecanoylglycerol + Diphosphate | cytosol | 2.7.7.41 | cdsA1 | -
CDP-Diacylglycerol pyrophostatase (n-C14:0) | CDP-1,2-ditetradecanoylglycerol + H2O => CMP + 2 H+ + 1,2-ditetradecanoyl-sn-glycerol 3-phosphate | cytosol | 3.6.1.26 | cdh | -
Phosphatidate phosphatase (n-C14:0) | H2O + 1,2-ditetradecanoyl-sn-glycerol 3-phosphate => 1,2-Diacyl-sn-glycerol (ditetradecanoyl, n-C14:0) + Phosphate | cytosol | - | pgpB | -
Diacylglycerol kinase (n-C14:0) | 1,2-Diacyl-sn-glycerol (ditetradecanoyl, n-C14:0) + ATP => ADP + H+ + 1,2-ditetradecanoyl-sn-glycerol 3-phosphate | cytosol | - | dgkA | -
Phosphatidylglycerol synthase (n-C14:0) | CDP-1,2-ditetradecanoylglycerol + Glycerol 3-phosphate => CMP + H+ + Phosphatidylglycerophosphate (ditetradecanoyl, n-C14:0) | cytosol | - | pgsA | -
Phosphatidylglycerol phosphate phosphatase (n-C14:0) | H2O + Phosphatidylglycerophosphate (ditetradecanoyl, n-C14:0) => Phosphatidylglycerol (ditetradecanoyl, n-C14:0) + Phosphate | cytosol | - | pgpB or pgpA | -
Lysophospholipase L2 (acyltransferase, 2-acyl-glycerophosphoethanolamine, n-C14:0) | 2-Acyl-sn-glycero-3-phosphoethanolamine (n-C14:0) + Phosphatidylglycerol (ditetradecanoyl, n-C14:0) => Acyl phosphatidylglycerol (n-C14:0) + Sn-Glycero-3-phosphoethanolamine | cytosol | - | pldB | -
Lysophospholipase L2 (acyltransferase, 2-acyl-glycerophosphoglycerol, n-C14:0) | 2-Acyl-sn-glycero-3-phosphoglycerol (n-C14:0) + Phosphatidylglycerol (ditetradecanoyl, n-C14:0) => Acyl phosphatidylglycerol (n-C14:0) + Glycerophosphoglycerol | cytosol | - | pldB | -
Phosphatidylserine syntase (n-C14:0) | CDP-1,2-ditetradecanoylglycerol + L-Serine => CMP + H+ + Phosphatidylserine (ditetradecanoyl, n-C14:0) | cytosol | - | pssA | -
Phosphatidylserine decarboxylase (n-C14:0) | H+ + Phosphatidylserine (ditetradecanoyl, n-C14:0) => CO2 + Phosphatidylethanolamine (ditetradecanoyl, n-C14:0) | cytosol | - | psd | -
Acyl-phosphate:glycerol-3-phosphate acyltransferase (C14:1) | Glycerol 3-phosphate + Tetradecanoyl-phosphate (n-C14:1) => 1-tetradec-7-enoyl-sn-glycerol 3-phosphate + H+ + Phosphate | cytosol | - | ECH74115_4371 | -
1-tetradec-7-enoyl-sn-glycerol 3-phosphate O-acyltransferase (n-C14:1) | 1-tetradec-7-enoyl-sn-glycerol 3-phosphate + Cis-tetradec-7-enoyl-[acyl-carrier protein] (n-C14:1) => Acyl carrier protein + 1,2-ditetradec-7-enoyl-sn-glycerol 3-phosphate | cytosol | 2.3.1.51 | plsC | -
CDP-diacylglycerol synthetase (n-C14:1) | CTP + H+ + 1,2-ditetradec-7-enoyl-sn-glycerol 3-phosphate => CDP-1,2-ditetradec-7-enoylglycerol + Diphosphate | cytosol | 2.7.7.41 | cdsA1 | -
CDP-Diacylglycerol pyrophostatase (n-C14:1) | CDP-1,2-ditetradec-7-enoylglycerol + H2O => CMP + 2 H+ + 1,2-ditetradec-7-enoyl-sn-glycerol 3-phosphate | cytosol | 3.6.1.26 | cdh | -
Phosphatidate phosphatase (n-C14:1) | H2O + 1,2-ditetradec-7-enoyl-sn-glycerol 3-phosphate => 1,2-Diacyl-sn-glycerol (ditetradec-7-enoyl, n-C14:1) + Phosphate | cytosol | - | pgpB | -
Diacylglycerol kinase (n-C14:1) | 1,2-Diacyl-sn-glycerol (ditetradec-7-enoyl, n-C14:1) + ATP => ADP + H+ + 1,2-ditetradec-7-enoyl-sn-glycerol 3-phosphate | cytosol | - | dgkA | -
Phosphatidylglycerol synthase (n-C14:1) | CDP-1,2-ditetradec-7-enoylglycerol + Glycerol 3-phosphate => CMP + H+ + Phosphatidylglycerophosphate (ditetradec-7-enoyl, n-C14:1) | cytosol | - | pgsA | -
Phosphatidylglycerol phosphate phosphatase (n-C14:1) | H2O + Phosphatidylglycerophosphate (ditetradec-7-enoyl, n-C14:1) => Phosphatidylglycerol (ditetradec-7-enoyl, n-C14:1) + Phosphate | cytosol | - | pgpB or pgpA | -
Lysophospholipase L2 (acyltransferase, 2-acyl-glycerophosphoethanolamine, n-C14:1) | 2-Acyl-sn-glycero-3-phosphoethanolamine (n-C14:1) + Phosphatidylglycerol (ditetradec-7-enoyl, n-C14:1) => Acyl phosphatidylglycerol (n-C14:1) + Sn-Glycero-3-phosphoethanolamine | cytosol | - | pldB | -
Lysophospholipase L2 (acyltransferase, 2-acyl-glycerophosphoglycerol, n-C14:1) | 2-Acyl-sn-glycero-3-phosphoglycerol (n-C14:1) + Phosphatidylglycerol (ditetradec-7-enoyl, n-C14:1) => Acyl phosphatidylglycerol (n-C14:1) + Glycerophosphoglycerol | cytosol | - | pldB | -
Phosphatidylserine syntase (n-C14:1) | CDP-1,2-ditetradec-7-enoylglycerol + L-Serine => CMP + H+ + Phosphatidylserine (ditetradec-7-enoyl, n-C14:1) | cytosol | - | pssA | -
Phosphatidylserine decarboxylase (n-C14:1) | H+ + Phosphatidylserine (ditetradec-7-enoyl, n-C14:1) => CO2 + Phosphatidylethanolamine (ditetradec-7-enoyl, n-C14:1) | cytosol | - | psd | -
Acyl-phosphate:glycerol-3-phosphate acyltransferase (C16:0) | Glycerol 3-phosphate + Hexadecanoyl-phosphate (n-C16:0) => 1-hexadecanoyl-sn-glycerol 3-phosphate + H+ + Phosphate | cytosol | - | ECH74115_4371 | -
1-hexadecanoyl-sn-glycerol 3-phosphate O-acyltransferase (n-C16:0) | 1-hexadecanoyl-sn-glycerol 3-phosphate + Palmitoyl-ACP (n-C16:0ACP) => Acyl carrier protein + 1,2-dihexadecanoyl-sn-glycerol 3-phosphate | cytosol | 2.3.1.51 | plsC | -
CDP-diacylglycerol synthetase (n-C16:0) | CTP + H+ + 1,2-dihexadecanoyl-sn-glycerol 3-phosphate => CDP-1,2-dihexadecanoylglycerol + Diphosphate | cytosol | 2.7.7.41 | cdsA1 | -
CDP-Diacylglycerol pyrophostatase (n-C16:0) | CDP-1,2-dihexadecanoylglycerol + H2O => CMP + 2 H+ + 1,2-dihexadecanoyl-sn-glycerol 3-phosphate | cytosol | 3.6.1.26 | cdh | -
Phosphatidate phosphatase (n-C16:0) | H2O + 1,2-dihexadecanoyl-sn-glycerol 3-phosphate => 1,2-Diacyl-sn-glycerol (dihexadecanoyl, n-C16:0) + Phosphate | cytosol | 3.1.3.4 | pgpB | -
Diacylglycerol kinase (n-C16:0) | 1,2-Diacyl-sn-glycerol (dihexadecanoyl, n-C16:0) + ATP => ADP + H+ + 1,2-dihexadecanoyl-sn-glycerol 3-phosphate | cytosol | 2.7.1.107 | dgkA | -
Phosphatidylglycerol synthase (n-C16:0) | CDP-1,2-dihexadecanoylglycerol + Glycerol 3-phosphate => CMP + H+ + Phosphatidylglycerophosphate (dihexadecanoyl, n-C16:0) | cytosol | 2.7.8.5 | pgsA | -
Phosphatidylglycerol phosphate phosphatase (n-C16:0) | H2O + Phosphatidylglycerophosphate (dihexadecanoyl, n-C16:0) => Phosphatidylglycerol (dihexadecanoyl, n-C16:0) + Phosphate | cytosol | 3.1.3.27 | pgpA or pgpB | -
Lysophospholipase L2 (acyltransferase, 2-acyl-glycerophosphoethanolamine, n-C16:0) | 2-Acyl-sn-glycero-3-phosphoethanolamine (n-C16:0) + Phosphatidylglycerol (dihexadecanoyl, n-C16:0) => Acyl phosphatidylglycerol (n-C16:0) + Sn-Glycero-3-phosphoethanolamine | cytosol | - | pldB | -
Lysophospholipase L2 (acyltransferase, 2-acyl-glycerophosphoglycerol, n-C16:0) | 2-Acyl-sn-glycero-3-phosphoglycerol (n-C16:0) + Phosphatidylglycerol (dihexadecanoyl, n-C16:0) => Acyl phosphatidylglycerol (n-C16:0) + Glycerophosphoglycerol | cytosol | - | pldB | -
Phosphatidylserine syntase (n-C16:0) | CDP-1,2-dihexadecanoylglycerol + L-Serine => CMP + H+ + Phosphatidylserine (dihexadecanoyl, n-C16:0) | cytosol | 2.7.8.8 | pssA | -
Phosphatidylserine decarboxylase (n-C16:0) | H+ + Phosphatidylserine (dihexadecanoyl, n-C16:0) => CO2 + Phosphatidylethanolamine (dihexadecanoyl, n-C16:0) | cytosol | 4.1.1.65 | psd | -
Glycerol-3-phosphate acyltransferase (C12:0) | Dodecanoyl-ACP (n-C12:0ACP) + Glycerol 3-phosphate => 1-dodecanoyl-sn-glycerol 3-phosphate + Acyl carrier protein | cytosol | 2.3.1.15 | acpP and plsB | -
Glycerol-3-phosphate acyltransferase (C14:0) | Glycerol 3-phosphate + Myristoyl-ACP (n-C14:0ACP) => 1-tetradecanoyl-sn-glycerol 3-phosphate + Acyl carrier protein | cytosol | 2.3.1.15 | acpP and plsB | -
Glycerol-3-phosphate acyltransferase (C14:1) | Glycerol 3-phosphate + Cis-tetradec-7-enoyl-[acyl-carrier protein] (n-C14:1) => 1-tetradec-7-enoyl-sn-glycerol 3-phosphate + Acyl carrier protein | cytosol | 2.3.1.15 | acpP and plsB | -
Glycerol-3-phosphate acyltransferase (C16:0) | Glycerol 3-phosphate + Palmitoyl-ACP (n-C16:0ACP) => 1-hexadecanoyl-sn-glycerol 3-phosphate + Acyl carrier protein | cytosol | 2.3.1.15 | acpP and plsB | -
Glycerol-3-phosphate acyltransferase (C16:1) | Glycerol 3-phosphate + Cis-hexadec-9-enoyl-[acyl-carrier protein] (n-C16:1) => 1-hexadec-9-enoyl-sn-glycerol 3-phosphate + Acyl carrier protein | cytosol | 2.3.1.15 | acpP and plsB | -
Glycerol-3-phosphate acyltransferase (C18:0) | Glycerol 3-phosphate + Octadecanoyl-ACP (n-C18:0ACP) => 1-octadecanoyl-sn-glycerol 3-phosphate + Acyl carrier protein | cytosol | 2.3.1.15 | acpP and plsB | -
Glycerol-3-phosphate acyltransferase (C18:1) | Glycerol 3-phosphate + Cis-octadec-11-enoyl-[acyl-carrier protein] (n-C18:1) => 1-octadec-11-enoyl-sn-glycerol 3-phosphate + Acyl carrier protein | cytosol | 2.3.1.15 | acpP and plsB | -
Phosphatidylserine syntase (n-C16:1) | CDP-1,2-dihexadec-9-enoylglycerol + L-Serine => CMP + H+ + Phosphatidylserine (dihexadec-9-enoyl, n-C16:1) | cytosol | 2.7.8.8 | pssA | -
Phosphatidylserine decarboxylase (n-C16:1) | H+ + Phosphatidylserine (dihexadec-9-enoyl, n-C16:1) => CO2 + Phosphatidylethanolamine (dihexadec-9enoyl, n-C16:1) | cytosol | 4.1.1.65 | psd | -
Cyclopropane fatty acid synthase (Phosphatidylethanolamine, n-C16:0) | 2 S-Adenosyl-L-methionine + Phosphatidylethanolamine (dihexadec-9enoyl, n-C16:1) => 2 S-Adenosyl-L-homocysteine + Cyclopropane phosphatidylethanolamine (dihexadec-9,10-cyclo-anoyl, n-C16:0 cyclo) + 2 H+ | cytosol | 2.1.1.79 | cfa | -
Acyl-(acyl carrier protein):phosphate acyltransferase (C14:0) | H+ + Myristoyl-ACP (n-C14:0ACP) + Phosphate => Acyl carrier protein + Tetradecanoyl-phosphate (n-C14:0) | cytosol | - | acpP and plsX | -
Acylphosphatase (C14:0) | H2O + Tetradecanoyl-phosphate (n-C14:0) => 2 H+ + Phosphate + Tetradecanoate (n-C14:0) | cytosol | - | ECH74115_1134 | -
2-acyl-glycerophospho-ethanolamine acyltransferase (n-C14:0) | 2-Acyl-sn-glycero-3-phosphoethanolamine (n-C14:0) + ATP + Tetradecanoate (n-C14:0) => AMP + Phosphatidylethanolamine (ditetradecanoyl, n-C14:0) + Diphosphate | cytosol | - | aas | -
2-acyl-glycerophospho-glycerol acyltransferase (n-C14:0) | 2-Acyl-sn-glycero-3-phosphoglycerol (n-C14:0) + ATP + Tetradecanoate (n-C14:0) => AMP + Phosphatidylglycerol (ditetradecanoyl, n-C14:0) + Diphosphate | cytosol | - | aas | -
Acyl-(acyl carrier protein):phosphate acyltransferase (C14:1) | H+ + Phosphate + Cis-tetradec-7-enoyl-[acyl-carrier protein] (n-C14:1) => Acyl carrier protein + Tetradecanoyl-phosphate (n-C14:1) | cytosol | - | acpP and plsX | -
Acylphosphatase (C14:1) | H2O + Tetradecanoyl-phosphate (n-C14:1) => 2 H+ + Phosphate + Tetradecenoate (n-C14:1) | cytosol | - | ECH74115_1134 | -
2-acyl-glycerophospho-ethanolamine acyltransferase (n-C14:1) | 2-Acyl-sn-glycero-3-phosphoethanolamine (n-C14:1) + ATP + Tetradecenoate (n-C14:1) => AMP + Phosphatidylethanolamine (ditetradec-7-enoyl, n-C14:1) + Diphosphate | cytosol | - | aas | -
2-acyl-glycerophospho-glycerol acyltransferase (n-C14:1) | 2-Acyl-sn-glycero-3-phosphoglycerol (n-C14:1) + ATP + Tetradecenoate (n-C14:1) => AMP + Phosphatidylglycerol (ditetradec-7-enoyl, n-C14:1) + Diphosphate | cytosol | - | aas | -
Acyl-(acyl carrier protein):phosphate acyltransferase (C16:0) | H+ + Palmitoyl-ACP (n-C16:0ACP) + Phosphate => Acyl carrier protein + Hexadecanoyl-phosphate (n-C16:0) | cytosol | - | acpP and plsX | -
Acylphosphatase (C16:0) | H2O + Hexadecanoyl-phosphate (n-C16:0) => 2 H+ + Hexadecanoate (n-C16:0) + Phosphate | cytosol | - | ECH74115_1134 | -
2-acyl-glycerophospho-ethanolamine acyltransferase (n-C16:0) | 2-Acyl-sn-glycero-3-phosphoethanolamine (n-C16:0) + ATP + Hexadecanoate (n-C16:0) => AMP + Phosphatidylethanolamine (dihexadecanoyl, n-C16:0) + Diphosphate | cytosol | 2.3.1.40 | aas | -
2-acyl-glycerophospho-glycerol acyltransferase (n-C16:0) | 2-Acyl-sn-glycero-3-phosphoglycerol (n-C16:0) + ATP + Hexadecanoate (n-C16:0) => AMP + Phosphatidylglycerol (dihexadecanoyl, n-C16:0) + Diphosphate | cytosol | - | aas | -
Acyl-(acyl carrier protein):phosphate acyltransferase (C16:1) | H+ + Cis-hexadec-9-enoyl-[acyl-carrier protein] (n-C16:1) + Phosphate => Acyl carrier protein + Hexadecanoyl-phosphate (n-C16:1) | cytosol | - | acpP and plsX | -
Acylphosphatase (C16:1) | H2O + Hexadecanoyl-phosphate (n-C16:1) => 2 H+ + Hexadecenoate (n-C16:1) + Phosphate | cytosol | - | ECH74115_1134 | -
2-acyl-glycerophospho-ethanolamine acyltransferase (n-C16:1) | 2-Acyl-sn-glycero-3-phosphoethanolamine (n-C16:1) + ATP + Hexadecenoate (n-C16:1) => AMP + Phosphatidylethanolamine (dihexadec-9enoyl, n-C16:1) + Diphosphate | cytosol | - | aas | -
2-acyl-glycerophospho-glycerol acyltransferase (n-C16:1) | 2-Acyl-sn-glycero-3-phosphoglycerol (n-C16:1) + ATP + Hexadecenoate (n-C16:1) => AMP + Phosphatidylglycerol (dihexadec-9-enoyl, n-C16:1) + Diphosphate | cytosol | - | aas | -
Acyl-(acyl carrier protein):phosphate acyltransferase (C18:0) | H+ + Octadecanoyl-ACP (n-C18:0ACP) + Phosphate => Acyl carrier protein + Octadecanoyl-phosphate (n-C18:0) | cytosol | - | acpP and plsX | -
Acylphosphatase (C18:0) | H2O + Octadecanoyl-phosphate (n-C18:0) => 2 H+ + Octadecanoate (n-C18:0) + Phosphate | cytosol | - | ECH74115_1134 | -
2-acyl-glycerophospho-ethanolamine acyltransferase (n-C18:0) | 2-Acyl-sn-glycero-3-phosphoethanolamine (n-C18:0) + ATP + Octadecanoate (n-C18:0) => AMP + Phosphatidylethanolamine (dioctadecanoyl, n-C18:0) + Diphosphate | cytosol | 2.3.1.40 | aas | -
2-acyl-glycerophospho-glycerol acyltransferase (n-C18:0) | 2-Acyl-sn-glycero-3-phosphoglycerol (n-C18:0) + ATP + Octadecanoate (n-C18:0) => AMP + Phosphatidylglycerol (dioctadecanoyl, n-C18:0) + Diphosphate | cytosol | - | aas | -
Acyl-(acyl carrier protein):phosphate acyltransferase (C18:1) | H+ + Cis-octadec-11-enoyl-[acyl-carrier protein] (n-C18:1) + Phosphate => Acyl carrier protein + Octadecanoyl-phosphate (n-C18:1) | cytosol | - | acpP and plsX | -
Acylphosphatase (C18:1) | H2O + Octadecanoyl-phosphate (n-C18:1) => 2 H+ + Octadecenoate (n-C18:1) + Phosphate | cytosol | - | ECH74115_1134 | -
2-acyl-glycerophospho-ethanolamine acyltransferase (n-C18:1) | 2-Acyl-sn-glycero-3-phosphoethanolamine (n-C18:1) + ATP + Octadecenoate (n-C18:1) => AMP + Phosphatidylethanolamine (dioctadec-11-enoyl, n-C18:1) + Diphosphate | cytosol | - | aas | -